Pathway: peptidoglycan biosynthesis
Organism: Helicobacter pylori (strain ATCC 700392 / 26695) (Campylobacter pylori)

Class: Cell wall biogenesis

Member: D-alanine--D-alanine ligase, gene ddl (HP_0738), UniProt P56191, EC 6.3.2.4
  2 D-alanine + ATP = D-alanyl-D-alanine + ADP + phosphate + H(+) [RHEA:11224]
  Cofactors: Mg(2+), Mn(2+)
  Location: Cytoplasm
  Function: Cell wall formation.
  Evidence for the pathway: by sequence model
Member: Probable peptidoglycan glycosyltransferase FtsW, gene ftsW (HP_1560), UniProt P56096, EC 2.4.99.28
  [GlcNAc-(1->4)-Mur2Ac(oyl-L-Ala-gamma-D-Glu-L-Lys-D-Ala-D-Ala)](n)-di-trans,octa-cis-undecaprenyl diphosphate + beta-D-GlcNAc-(1->4)-Mur2Ac(oyl-L-Ala-gamma-D-Glu-L-Lys-D-Ala-D-Ala)-di-trans,octa-cis-undecaprenyl diphosphate = [GlcNAc-(1->4)-Mur2Ac(oyl-L-Ala-gamma-D-Glu-L-Lys-D-Ala-D-Ala)](n+1)-di-trans,octa-cis-undecaprenyl diphosphate + di-trans,octa-cis-undecaprenyl diphosphate + H(+) [RHEA:23708]
  Location: Cell inner membrane; Multi-pass membrane protein
  Function: Peptidoglycan polymerase that is essential for cell division.
  Evidence for the pathway: by similarity
Member: Phospho-N-acetylmuramoyl-pentapeptide-transferase, gene mraY (HP_0493), UniProt O25235, EC 2.7.8.13
  UDP-N-acetyl-alpha-D-muramoyl-L-alanyl-gamma-D-glutamyl-meso-2,6-diaminopimeloyl-D-alanyl-D-alanine + di-trans,octa-cis-undecaprenyl phosphate = di-trans,octa-cis-undecaprenyl diphospho-N-acetyl-alpha-D-muramoyl-L-alanyl-D-glutamyl-meso-2,6-diaminopimeloyl-D-alanyl-D-alanine + UMP [RHEA:28386]
  Cofactors: Mg(2+)
  Location: Cell inner membrane; Multi-pass membrane protein
  Function: Catalyzes the initial step of the lipid cycle reactions in the biosynthesis of the cell wall peptidoglycan: transfers peptidoglycan precursor phospho-MurNAc-pentapeptide from UDP-MurNAc-pentapeptide onto the lipid carrier undecaprenyl phosphate, yielding undecaprenyl-pyrophosphoryl-MurNAc-pentapeptide, known as lipid I.
  Evidence for the pathway: by sequence model
Member: Peptidoglycan glycosyltransferase MrdB, gene mrdB (HP_0743), UniProt P56098, EC 2.4.99.28
  [GlcNAc-(1->4)-Mur2Ac(oyl-L-Ala-gamma-D-Glu-L-Lys-D-Ala-D-Ala)](n)-di-trans,octa-cis-undecaprenyl diphosphate + beta-D-GlcNAc-(1->4)-Mur2Ac(oyl-L-Ala-gamma-D-Glu-L-Lys-D-Ala-D-Ala)-di-trans,octa-cis-undecaprenyl diphosphate = [GlcNAc-(1->4)-Mur2Ac(oyl-L-Ala-gamma-D-Glu-L-Lys-D-Ala-D-Ala)](n+1)-di-trans,octa-cis-undecaprenyl diphosphate + di-trans,octa-cis-undecaprenyl diphosphate + H(+) [RHEA:23708]
  Location: Cell inner membrane; Multi-pass membrane protein
  Function: Peptidoglycan polymerase that is essential for cell wall elongation.
  Evidence for the pathway: by sequence model
Member: UDP-N-acetylglucosamine 1-carboxyvinyltransferase, gene murA (HP_0648), UniProt P56189, EC 2.5.1.7
  phosphoenolpyruvate + UDP-N-acetyl-alpha-D-glucosamine = UDP-N-acetyl-3-O-(1-carboxyvinyl)-alpha-D-glucosamine + phosphate [RHEA:18681]
  Location: Cytoplasm
  Evidence for the pathway: by sequence model
Member: UDP-N-acetylenolpyruvoylglucosamine reductase, gene murB (HP_1418), UniProt O25963, EC 1.3.1.98
  UDP-N-acetyl-alpha-D-muramate + NADP(+) = UDP-N-acetyl-3-O-(1-carboxyvinyl)-alpha-D-glucosamine + NADPH + H(+) [RHEA:12248]
  Cofactors: FAD
  Location: Cytoplasm
Member: UDP-N-acetylmuramate--L-alanine ligase, gene murC (HP_0623), UniProt O25340, EC 6.3.2.8
  UDP-N-acetyl-alpha-D-muramate + L-alanine + ATP = UDP-N-acetyl-alpha-D-muramoyl-L-alanine + ADP + phosphate + H(+) [RHEA:23372]
  Location: Cytoplasm
  Evidence for the pathway: by sequence model
Member: UDP-N-acetylmuramoylalanine--D-glutamate ligase, gene murD (HP_0494), UniProt O25236, EC 6.3.2.9
  UDP-N-acetyl-alpha-D-muramoyl-L-alanine + D-glutamate + ATP = UDP-N-acetyl-alpha-D-muramoyl-L-alanyl-D-glutamate + ADP + phosphate + H(+) [RHEA:16429]
  Location: Cytoplasm
  Evidence for the pathway: by sequence model
Member: UDP-N-acetylmuramoyl-L-alanyl-D-glutamate--2,6-diaminopimelate ligase, gene murE (HP_1494), UniProt O26027, EC 6.3.2.13
  UDP-N-acetyl-alpha-D-muramoyl-L-alanyl-D-glutamate + meso-2,6-diaminopimelate + ATP = UDP-N-acetyl-alpha-D-muramoyl-L-alanyl-gamma-D-glutamyl-meso-2,6-diaminopimelate + ADP + phosphate + H(+) [RHEA:23676]
  Cofactors: Mg(2+)
  Location: Cytoplasm
  Evidence for the pathway: by sequence model
Member: UDP-N-acetylglucosamine--N-acetylmuramyl-(pentapeptide) pyrophosphoryl-undecaprenol N-acetylglucosamine transferase, gene murG (HP_1155), UniProt O25770, EC 2.4.1.227
  di-trans,octa-cis-undecaprenyl diphospho-N-acetyl-alpha-D-muramoyl-L-alanyl-D-glutamyl-meso-2,6-diaminopimeloyl-D-alanyl-D-alanine + UDP-N-acetyl-alpha-D-glucosamine = di-trans,octa-cis-undecaprenyl diphospho-[N-acetyl-alpha-D-glucosaminyl-(1->4)]-N-acetyl-alpha-D-muramoyl-L-alanyl-D-glutamyl-meso-2,6-diaminopimeloyl-D-alanyl-D-alanine + UDP + H(+) [RHEA:31227]
  Location: Cell inner membrane; Peripheral membrane protein; Cytoplasmic side
  Function: Cell wall formation. Catalyzes the transfer of a GlcNAc subunit on undecaprenyl-pyrophosphoryl-MurNAc-pentapeptide (lipid intermediate I) to form undecaprenyl-pyrophosphoryl-MurNAc-(pentapeptide)GlcNAc (lipid intermediate II).
  Evidence for the pathway: by sequence model
Member: Glutamate racemase, gene murI (HP_0549), UniProt P56068, EC 5.1.1.3
  L-glutamate = D-glutamate [RHEA:12813]
  Function: Provides the (R)-glutamate required for cell wall biosynthesis.
  Evidence for the pathway: by sequence model
Member: Probable lipid II flippase MurJ, gene murJ (HP_0885), UniProt O25551
  Location: Cell inner membrane; Multi-pass membrane protein
  Function: Involved in peptidoglycan biosynthesis. Transports lipid-linked peptidoglycan precursors from the inner to the outer leaflet of the cytoplasmic membrane.
  Evidence for the pathway: by sequence model
